Text mining of the figure suggests these Homo sapiens genes: ADO, CAT, MPO
Text mining of the figure suggests these Mus musculus genes: Ado, Cat, ci, H20, Mpo

Caption: Purine metabolism and oxidative stress. Purine metabolism involves the hydrolysis of phosphate molecules such as ATP and GTP into nucleosides such as adenine, inosine, and guanine. Briefly, ATP is conversed into ADP by ATPase, then into ADP by adenylate kinase. Next, AMP can be transformed into ADO or IMP by 5’-nucleotidase and AMP aminohydrolase, respectively. Both can be converted into inosine by adenosine deaminase or 5’-nucleotidase as well. Finally, inosine can be metabolized into hypoxanthine, a purine derivative that compounds the salvage pathway that controls purine metabolism. Adenine can be converted into hypoxanthine as well by the action of the adenine deaminase enzyme. Hypoxanthine can be transformed into xanthine by xanthine oxidoreductase. Finally, GTP can be converted into GDP, GMP, and guanosine by different nucleotidases. Then, guanosine can be metabolized by purine nucleoside phosphorylase, generating guanine directly converted into xanthine by guanine deaminase. The purine-based xanthine, by the action of the xanthine oxidoreductase, can be altered to uric acid, representing the final stage of this enzymatic conversions in humans, as they lack the uricase enzyme that converts uric acid in allantoin, present in animals such as mice and rats. Thus, uric acid can accumulate and crystalize in the joints of humans and causes various conditions such as gout due to hyperuricemia. It is noteworthy that xanthine oxidoreductase possesses enzymatic forms, xanthine oxidase, and xanthine dehydrogenase, that in addition to altering purine metabolites, act in redox biology, as the former may produce reactive oxygen species such as superoxide and hydrogen peroxide as by-products and the latter may present NADH oxidase properties and thus, reduces NAD+ into NADH, contributing to the pro-oxidant system as well.
Paper: Purinergic signaling in the modulation of redox biology. Luiz Eduardo Baggio Savio, et al. Redox Biol. 2021 Nov;47:102137. PMC8479832, F1
Pathway figure: Purinergic signaling in the modulation of redox biology
